Hydrogen
Mesocricetus auratus, Comparative Toxicogenomics Database, MeSH D006859

Interactions in context:
- Hydrogen inhibits the reaction [Oxygen deficiency results in increased expression of FOS mRNA] (PMID 25281567)
- Hydrogen inhibits the reaction [Oxygen deficiency results in increased expression of JUN mRNA] (PMID 25281567)
- Hydrogen inhibits the reaction [Oxygen deficiency results in increased expression of MYH7 mRNA] (PMID 25281567)
- Hydrogen inhibits the reaction [Oxygen deficiency results in increased expression of NPPB mRNA] (PMID 25281567)

Effects on cell and tissue processes:
- Hydrogen inhibits the reaction [Oxygen deficiency results in increased lipid oxidation], in Heart Ventricles, Myocardium (PMID 25281567)
- Hydrogen inhibits the reaction [[Oxygen deficiency results in increased lipid oxidation] which results in increased abundance of 4-hydroxy-2-nonenal], in Heart Ventricles, Myocardium (PMID 25281567)
- Hydrogen inhibits the reaction [Oxygen deficiency results in increased positive regulation of apoptotic process], in Heart Ventricles, Myocytes, Cardiac (PMID 25281567)
- Hydrogen inhibits the reaction [Oxygen deficiency results in increased positive regulation of cardiac muscle hypertrophy], in Heart Ventricles, Myocytes, Cardiac (PMID 25281567)
- Hydrogen inhibits the reaction [Oxygen deficiency results in increased positive regulation of superoxide anion generation], in Heart Ventricles, Myocardium (PMID 25281567)
